One subsystem of yeast-GEM, a genome-scale metabolic model of Saccharomyces cerevisiae S288C, version 9.1.1: 8 reactions.

1. 1-phosphatidyl-1D-myo-inositol (1-16:0, 2-16:1) transport, ER membrane-nucleus
   1-phosphatidyl-1D-myo-inositol (1-16:0, 2-16:1) [endoplasmic reticulum membrane] <-> 1-phosphatidyl-1D-myo-inositol (1-16:0, 2-16:1) [nucleus]

2. 1-phosphatidyl-1D-myo-inositol (1-16:1, 2-16:1) transport, ER membrane-nucleus
   1-phosphatidyl-1D-myo-inositol (1-16:1, 2-16:1) [endoplasmic reticulum membrane] <-> 1-phosphatidyl-1D-myo-inositol (1-16:1, 2-16:1) [nucleus]

3. 1-phosphatidyl-1D-myo-inositol (1-18:0, 2-16:1) transport, ER membrane-nucleus
   1-phosphatidyl-1D-myo-inositol (1-18:0, 2-16:1) [endoplasmic reticulum membrane] <-> 1-phosphatidyl-1D-myo-inositol (1-18:0, 2-16:1) [nucleus]

4. 1-phosphatidyl-1D-myo-inositol (1-18:1, 2-16:1) transport, ER membrane-nucleus
   1-phosphatidyl-1D-myo-inositol (1-18:1, 2-16:1) [endoplasmic reticulum membrane] <-> 1-phosphatidyl-1D-myo-inositol (1-18:1, 2-16:1) [nucleus]

5. 1-phosphatidyl-1D-myo-inositol (1-16:0, 2-18:1) transport, ER membrane-nucleus
   1-phosphatidyl-1D-myo-inositol (1-16:0, 2-18:1) [endoplasmic reticulum membrane] <-> 1-phosphatidyl-1D-myo-inositol (1-16:0, 2-18:1) [nucleus]

6. 1-phosphatidyl-1D-myo-inositol (1-16:1, 2-18:1) transport, ER membrane-nucleus
   1-phosphatidyl-1D-myo-inositol (1-16:1, 2-18:1) [endoplasmic reticulum membrane] <-> 1-phosphatidyl-1D-myo-inositol (1-16:1, 2-18:1) [nucleus]

7. 1-phosphatidyl-1D-myo-inositol (1-18:0, 2-18:1) transport, ER membrane-nucleus
   1-phosphatidyl-1D-myo-inositol (1-18:0, 2-18:1) [endoplasmic reticulum membrane] <-> 1-phosphatidyl-1D-myo-inositol (1-18:0, 2-18:1) [nucleus]

8. 1-phosphatidyl-1D-myo-inositol (1-18:1, 2-18:1) transport, ER membrane-nucleus
   1-phosphatidyl-1D-myo-inositol (1-18:1, 2-18:1) [endoplasmic reticulum membrane] <-> 1-phosphatidyl-1D-myo-inositol (1-18:1, 2-18:1) [nucleus]

Subsystem: Transport [erm, n]